KIRREL3-AS3 (Homo sapiens): relations recorded in Comparative Toxicogenomics Database
Pathway Commons computed the links between genes from records about chemicals. Many just mean that two genes share a chemical or a treatment in the cited papers.

KIRREL3-AS3 is affected by CGP 52608 [PMID 28238834]; Resveratrol [PMID 23557933].
KIRREL3-AS3 is in a complex with RORA.